N-terminal L-cysteinyl-[protein] (cpd42336) in ModelSEED biochemistry

Formed in:
- H+ + Cholesterol + glycyl-L-cysteinyl-[protein] <=> N-terminal L-cysteinyl-[protein] + [protein]-C-terminal glycyl cholesterol ester (rxn54673)
Consumed in:
- Acetyl-CoA + N-terminal L-cysteinyl-[protein] <=> CoA + H+ + N-terminal N(alpha)-acetyl-L-cysteinyl-[protein] (rxn52975)
- Palmitoyl-CoA + N-terminal L-cysteinyl-[protein] <=> CoA + H+ + N-terminal N-hexadecanoyl-L-cysteinyl-[protein] (rxn54678)